Pdk4 (MGI:MGI:1351481)
GO-CAM causal activity model. Organism: Mus musculus.

Annotated activities:
- Pdk4 acts causally upstream of or within regulation of pyruvate decarboxylation to acetyl-CoA [PMID 10548532]
- Pdk4 has protein serine/threonine/tyrosine kinase activity [PMID 10548532]
Other statements:
- Pdk4 (located in mitochondrial inner membrane) [PMID 12865426]
- Pdk4 (located in mitochondrion (part of brain)) [PMID 14651853]
- Pdk4 (located in mitochondrion (part of heart)) [PMID 14651853]
- Pdk4 (located in mitochondrion (part of liver)) [PMID 14651853]
- Pdk4 (located in mitochondrion (part of metanephros)) [PMID 14651853]
- Pdk4 (located in mitochondrion) [PMID 18614015]